Transcription factor: TBL1X (transducin beta like 1 X-linked)
Species: Homo sapiens
Database: CollecTRI
Content: signed transcription factor to target gene interactions collected from curated and text-mined resources

Targets with no sign in the literature, counted as activated by default (1):
- MYC (MYC proto-oncogene, bHLH transcription factor): TRRUST; PMID 20493879
